Candidate Homo sapiens genes, from OCR of the figure and alias matching: YOD1, ITCH, LATS1, LATS2

Caption: Low YOD1 resulting from increased inhibition by miR-21 leads to an increase of LATS1/2 activity which in turn augments phosphorylation of YAP. Reduced amount of active YAP, which is also a target of increased miR-21, causes decreased nuclear expression of YAP-mediated target genes.
Paper: Hippo signaling pathway is altered in Duchenne muscular dystrophy. Gian Luca Vita, et al. PLoS One. 2018;13(10):e0205514. PMC6179272, Fig 6
Pathway figure: Hippo signaling pathway in Duchenne muscular dystrophy
